Lipopolysaccharide biosynthesis in Salmonella paratyphi B (strain ATCC BAA-1250 / SPB7)

Class: Bacterial outer membrane biogenesis

Member: Bifunctional polymyxin resistance protein ArnA, gene arnA (SPAB_00682), UniProt A9N5B2, EC 2.1.2.13, 1.1.1.305
  UDP-alpha-D-glucuronate + NAD(+) = UDP-beta-L-threo-pentopyranos-4-ulose + CO2 + NADH [RHEA:24702]
  UDP-4-amino-4-deoxy-beta-L-arabinose + (6R)-10-formyltetrahydrofolate = UDP-4-deoxy-4-formamido-beta-L-arabinose + (6S)-5,6,7,8-tetrahydrofolate + H(+) [RHEA:24706]
  Evidence for the pathway: by sequence model
Member: UDP-4-amino-4-deoxy-L-arabinose--oxoglutarate aminotransferase, gene arnB (SPAB_00684), UniProt A9N5B4, EC 2.6.1.87
  UDP-4-amino-4-deoxy-beta-L-arabinose + 2-oxoglutarate = UDP-beta-L-threo-pentopyranos-4-ulose + L-glutamate [RHEA:24710]
  Cofactors: pyridoxal 5'-phosphate
  Function: Catalyzes the conversion of UDP-4-keto-arabinose (UDP-Ara4O) to UDP-4-amino-4-deoxy-L-arabinose (UDP-L-Ara4N). The modified arabinose is attached to lipid A and is required for resistance to polymyxin and cationic antimicrobial peptides.
  Evidence for the pathway: by sequence model
Member: Undecaprenyl-phosphate 4-deoxy-4-formamido-L-arabinose transferase, gene arnC (SPAB_00683), UniProt A9N5B3, EC 2.4.2.53
  UDP-4-deoxy-4-formamido-beta-L-arabinose + di-trans,octa-cis-undecaprenyl phosphate = 4-deoxy-4-formamido-alpha-L-arabinopyranosyl di-trans,octa-cis-undecaprenyl phosphate + UDP [RHEA:27722]
  Location: Cell inner membrane; Multi-pass membrane protein
  Evidence for the pathway: by sequence model
Member: Probable 4-deoxy-4-formamido-L-arabinose-phosphoundecaprenol deformylase ArnD, gene arnD (SPAB_00681), UniProt A9N5B1, EC 3.5.1.n3
  4-deoxy-4-formamido-alpha-L-arabinopyranosyl di-trans,octa-cis-undecaprenyl phosphate + H2O = 4-amino-4-deoxy-alpha-L-arabinopyranosyl di-trans,octa-cis-undecaprenyl phosphate + formate [RHEA:27734]
  Evidence for the pathway: by sequence model
Member: Probable 4-amino-4-deoxy-L-arabinose-phosphoundecaprenol flippase subunit ArnE, gene arnE (SPAB_00679), UniProt A9N5A9
  Location: Cell inner membrane; Multi-pass membrane protein
  Function: Translocates 4-amino-4-deoxy-L-arabinose-phosphoundecaprenol (alpha-L-Ara4N-phosphoundecaprenol) from the cytoplasmic to the periplasmic side of the inner membrane.
  Evidence for the pathway: by sequence model
Member: Probable 4-amino-4-deoxy-L-arabinose-phosphoundecaprenol flippase subunit ArnF, gene arnF (SPAB_00678), UniProt A9N5A8
  Location: Cell inner membrane; Multi-pass membrane protein
  Function: Translocates 4-amino-4-deoxy-L-arabinose-phosphoundecaprenol (alpha-L-Ara4N-phosphoundecaprenol) from the cytoplasmic to the periplasmic side of the inner membrane.
  Evidence for the pathway: by sequence model
Member: 2-dehydro-3-deoxyphosphooctonate aldolase, gene kdsA (SPAB_01457), UniProt A9MW08, EC 2.5.1.55
  D-arabinose 5-phosphate + phosphoenolpyruvate + H2O = 3-deoxy-alpha-D-manno-2-octulosonate-8-phosphate + phosphate [RHEA:14053]
  Location: Cytoplasm
  Evidence for the pathway: by sequence model
Member: 3-deoxy-manno-octulosonate cytidylyltransferase, gene kdsB (SPAB_02526), UniProt A9N7U4, EC 2.7.7.38
  3-deoxy-alpha-D-manno-oct-2-ulosonate + CTP = CMP-3-deoxy-beta-D-manno-octulosonate + diphosphate [RHEA:23448]
  Location: Cytoplasm
  Function: Activates KDO (a required 8-carbon sugar) for incorporation into bacterial lipopolysaccharide in Gram-negative bacteria.
  Evidence for the pathway: by sequence model
